# RS79948
Type: synthetic organic

Targets:
1. α2A-adrenoceptor [ADRA2A] (antagonist; pKi 8.9; human; PMID 35224877)
2. α2B-adrenoceptor [ADRA2B] (antagonist; pKi 8.6; human; PMID 35224877)
3. α2C-adrenoceptor [ADRA2C] (antagonist; pKi 9.4; human; PMID 35224877)